Pathway: isopentenyl diphosphate biosynthesis via mevalonate pathway
Organism: Methanosarcina mazei (strain ATCC BAA-159 / DSM 3647 / Goe1 / Go1 / JCM 11833 / OCM 88) (Methanosarcina frisia)

Class: Isoprenoid biosynthesis

Member: Phosphomevalonate dehydratase small subunit, gene MM_1524, UniProt Q8PWQ2, EC 4.2.1.182
  (R)-5-phosphomevalonate => (2E)-3-methyl-5-phosphooxypent-2-enoate + H2O [RHEA:78975] PMID:31924615
  Function: Component of a hydro-lyase that catalyzes the dehydration of mevalonate 5-phosphate (MVA5P) to form trans-anhydromevalonate 5-phosphate (tAHMP) (Probable). Involved in the archaeal mevalonate (MVA) pathway, which provides fundamental precursors for isoprenoid biosynthesis, such as isopentenyl diphosphate (IPP) and dimethylallyl diphosphate (DMAPP) (PubMed:31924615).
  Evidence for the pathway: experimental (PMID:31924615)
Member: Phosphomevalonate dehydratase large subunit, gene MM_1525, UniProt Q8PWQ1, EC 4.2.1.182
  (R)-5-phosphomevalonate => (2E)-3-methyl-5-phosphooxypent-2-enoate + H2O [RHEA:78975] PMID:31924615
  Cofactors: [4Fe-4S] cluster
  Evidence for the pathway: experimental (PMID:31924615)
Member: Anhydromevalonate phosphate decarboxylase, gene MM_1526, UniProt Q8PWQ0, EC 4.1.1.126
  (2E)-3-methyl-5-phosphooxypent-2-enoate + H(+) => isopentenyl phosphate + CO2 [RHEA:78971] PMID:31924615
  Cofactors: prenylated FMN, Mn(2+)
  Evidence for the pathway: experimental (PMID:31924615)
